swi5
Schizosaccharomyces pombe, Gene Ontology annotations (PomBase)

Regulator gene: SPBC409.03, protein Swi5

Activated targets (1):
- rad51 (SPAC644.14c), RecA family recombinase RAD51: target of ATPase activator activity, direct assay, PMID 16921379; target of ATPase activator activity, direct assay, PMID 32204793
